NUT1 (SGD:S000003119)
Organism: Saccharomyces cerevisiae S288C
Type: Gene Ontology causal activity model

Annotated activities:
- NUT1 has no recorded molecular function [no data found: GO_REF:0000015]
- NUT1 acts in regulation of transcription by RNA polymerase II [mutant phenotype: PMID 9671481]
- NUT1 acts in transcription by RNA polymerase II [direct assay: PMID 19368889]
Other statements:
- NUT1 (located in mitochondrion) [high throughput direct assay: PMID 16823961]
- NUT1 (located in nucleus) [direct assay: PMID 9671481]
- NUT1 (part of mediator complex) [direct assay: PMID 19368889]